WP4883 (SBML model, repository wikipathways/SARS-CoV-2-WikiPathways)
Converted automatically from a diagram. The converter did not recognize some arrows, so a reaction below may stand for an inhibition or another kind of link.

Publication: PMID 32125455, PMID 32227760

Literature curation of biological processes involved in the COVID-19 disease after SARS-Cov-2 infection and molecular mechanism and potential therapeutic target For initial entry of severe acute respiratory syndrome coronavirus 2 (SARS-CoV-2) into cells, the large viral Spike (S) protein needs to be primed by host proteases. For SARS-CoV-2 that is the serine protease TMPRSS2. After binding to its functional receptor, angiotensin-converting enzyme 2 (ACE2), the virus undergoes endocytosis. After endocytosis of the viral complex, surface ACE2 is further down-regulated, resulting in unopposed angiotensin 2 accumulation. Local activation of the angiotensin pathway system may mediate lung injury responses to viral insults. ACE denotes angiotensin-converting enzyme and ARB angiotensin-receptor blocker.
[TBAR:idd9b42fd0] Interaction is not connected [ARROW:idf45aaf4a] Curved connections are not supported. [TRANSCRIPTION_TRANSLATION:idc649fb6a] Invalid interaction type. [Label:bc845] Label cannot be part of reaction. Tranforming to Unknown [Label:cfb7f] Label cannot be part of reaction. Tranforming to Unknown [Label:db780] Label cannot be part of reaction. Tranforming to Unknown [Label:d3c68] Label cannot be part of reaction. Tranforming to Unknown [:b9761] OVAL cannot be part of a complex. Skipping. [:c8009] OVAL cannot be part of a complex. Skipping. [:d22c8] OVAL cannot be part of a complex. Skipping. [HeterodimerAssociationReaction:iddb6a1659] Reaction should contain at least 2 reactants. GraphId: iddb6a1659 [HeterodimerAssociationReaction:id7114ee4c] Reaction should contain at least 2 reactants. GraphId: id7114ee4c

Compartments: comp_0 (size 1); default (size 1)

Species
- Angiotensin 1-7: symbol species_0; in default; initial 0; CHEBI:55438
- Spike vaccine: symbol species_1; in default; initial 0. Wikidata: Q134808 (vaccine)
- ACE: symbol species_2; in default; initial 0; GeneID 1636
- Angiotensin 1: symbol species_3; in default; initial 0; CHEBI:2718
- Tissue injury: symbol species_4; in comp_0; initial 0
- AT1R: symbol species_5; in comp_0; initial 0; GeneID 185
- Soluble ACE2 : symbol species_6; in default; initial 0; GeneID 59272
- ACE2 surface 
receptor blocker: symbol species_7; in default; initial 0; CHEBI:90710
- Soluble ACE2: symbol species_8; in comp_0; initial 0; GeneID 59272
- MAS1: symbol species_9; in comp_0; initial 0; GeneID 4142
- ACE2: symbol species_10; in comp_0; initial 0; GeneID 59272
- SARS-CoV-2: symbol species_11; in comp_0; initial 0
- TMPRSS2 inhibitor: symbol species_12; in default; initial 0; CHEBI:35222
- Tissue production: symbol species_13; in comp_0; initial 0
- ARBs surface 
receptor blocker: symbol species_14; in default; initial 0; CHEBI:90710
- Pro-Inflammation
Pro-oxidant
Pro-atrophy
Pro-fibrosis
Vasoconstriction: symbol species_15; in comp_0; initial 0
- Accumulation of 
angiotensin: symbol species_16; in default; initial 0
- REN: symbol species_17; in default; initial 0; GeneID 5972
- Angiotensin 2: symbol species_18; in default; initial 0; CHEBI:2719
- AGT: symbol species_19; in default; initial 0; GeneID 183
- TMPRSS2: symbol species_20; in comp_0; initial 0; Ensembl ENSG00000184012
- Angiotensin 1-9: symbol species_21; in default; initial 0; CHEBI:80128
- Anti-atrophy
Anti-fibrosis
Anti-Inflammation
Anti-oxidant
Vasodilation: symbol species_22; in comp_0; initial 0

Reactions
1. idb0d71735 (biochemical reaction): Pro-Inflammation
Pro-oxidant
Pro-atrophy
Pro-fibrosis
Vasoconstriction => Tissue injury
   PMID 32125455
2. id2fc925af (catalysis): ACE2 => Accumulation of 
angiotensin
3. id501a4bdc (catalysis): Angiotensin 1-9 => MAS1
   PMID 32125455
4. id770baa8e: ACE2 surface 
receptor blocker => SARS-CoV-2
5. id45cf6f5e (biochemical reaction): Angiotensin 1 => Angiotensin 2
   non-essential activator: ACE
   PMID 32125455
6. id2c3a414b (biochemical reaction): MAS1 => Anti-atrophy
Anti-fibrosis
Anti-Inflammation
Anti-oxidant
Vasodilation
   PMID 32125455
7. id2338925 (biochemical reaction): Anti-atrophy
Anti-fibrosis
Anti-Inflammation
Anti-oxidant
Vasodilation => Tissue production
   PMID 32125455
8. iddb6a1659: SARS-CoV-2 => ACE2
   PMID 32142651, PMID 32125455
9. id93eee6dc (biochemical reaction): AT1R => Pro-Inflammation
Pro-oxidant
Pro-atrophy
Pro-fibrosis
Vasoconstriction
   PMID 32125455
10. a0ca7: ARBs surface 
receptor blocker => SARS-CoV-2
11. id27ade87d: TMPRSS2 inhibitor => SARS-CoV-2
12. id695320d0 (biochemical reaction): AGT => Angiotensin 1
   non-essential activator: REN
   PMID 32125455
13. id7806bdcd: Spike vaccine => SARS-CoV-2
14. id7114ee4c: Angiotensin 2 => AT1R
   PMID 32125455
15. idc649fb6a (biochemical reaction): ACE2 => Soluble ACE2
   PMID 32142651, PMID 32125455
16. idf45aaf4a (biochemical reaction): SARS-CoV-2 => SARS-CoV-2
17. id965b8019 (catalysis): Angiotensin 1-7 => MAS1
   PMID 32125455